Pathway figure: Vitamin D receptor deficiency may induce alopecia through the Ddit4/mTOR signaling pathway
Paper: mTOR signaling in hair follicle and hair diseases: recent progress. Wei Tu, et al. Front Med (Lausanne). 2023;10(NA):1209439. PMC10506410, F3
Possible Homo sapiens genes, matched automatically to the figure's text: VDR, DDIT4, TSC2, BMP1
